Some common metabolic features of adult stem cells are essential for the maintenance of their quiescence, number, proliferation potential, and differentiation ability
Quiescence Entry, Maintenance, and Exit in Adult Stem Cells. Karamat Mohammad, et al. Int J Mol Sci. 2019 May;20(9):2158. PMC6539837, F1

Some common metabolic features of adult stem cells are essential for the maintenance of their quiescence, number, proliferation potential, and differentiation ability. Among these metabolic features are carbohydrate metabolism mainly through aerobic glycolysis in the cytosol, suppressed carbohydrate oxidation in mitochondria, mitochondrial network fragmentation into globular and immature mitochondria with underdeveloped cristae, and stimulated ROS detoxification in several cellular locations. Enzymes, metabolites and processes whose activities, concentrations and rates are increased or decreased in quiescent adult stem cells (as compared to their fully differentiated progeny) are displayed in red or green color, respectively. The red one-way arrows and the red two-way arrows define irreversible and reversible (respectively) chemical reactions whose rates are increased in quiescent adult stem cells. The red inhibitory bars define inhibitory effects whose intensities are increased in quiescent adult stem cells. The green arrows define chemical reactions or processes whose rates or intensities are decreased in quiescent adult stem cells. The black arrow defines the irreversible chemical reaction whose rate is not changed in quiescent adult stem cells. See text for more details. Abbreviations: ATP syn, ATP synthase; CAT, catalase; DRP1, dynamin-related protein 1; ENO, enolase; GAPDH, glyceraldehyde 3-phosphate dehydrogenase; GLR, glutathione reductase; GPX1, glutathione peroxidase type 1; HIF-1α and HIF-2α, transcription factor hypoxia-inducible factors 1α and 2α, respectively; HK, hexokinase; IF1, inhibitory factor 1; LDH, lactate dehydrogenase; Meis1, myeloid ecotropic viral insertion site 1; MPC1 and MPC2, mitochondrial pyruvate carrier subunits 1 and 2; MTCH2, mitochondrial carrier homolog 2; OXPHOS, oxidative phosphorylation; PDH, pyruvate dehydrogenase; PDK2 and PDK4, pyruvate dehydrogenase kinases 2 and 4 (respectively); PFK, phosphofructokinase; PGK, phosphoglycerate kinase; PPP, pentose phosphate pathway; ROS, reactive oxygen species; SOD1 and SOD2, superoxide dismutases 1 and 2 (respectively); UCP2, uncoupling protein 2.

Text mining of the figure suggests these Homo sapiens genes: CAT, SOD1, GPX1, SOD2, MEIS1, GAPDH, PDK2, PDK4, MTCH2, MPC2, CP, UCP2
